22-oxodocosanoate + reduced [NADPH--hemoprotein reductase] + O2 = docosanedioate + oxidized [NADPH--hemoprotein reductase] + H2O + 2 H(+)
Rhea reaction RHEA:39043

Participants:
- 22-oxodocosanoate: CHEBI:76298; formula C22H41O3, charge -1; SMILES O=CCCCCCCCCCCCCCCCCCCCCC(=O)[O-]
- reduced [NADPH--hemoprotein reductase]: GENERIC:11964; reactive part FMNH2 (CHEBI:57618)
- O2 [dioxygen]: CHEBI:15379; formula O2, charge 0; SMILES O=O
- docosanedioate [docosanedioate(2−)]: CHEBI:76299; formula C22H40O4, charge -2; SMILES O=C([O-])CCCCCCCCCCCCCCCCCCCCC(=O)[O-]
- oxidized [NADPH--hemoprotein reductase]: GENERIC:11965; reactive part FMN (CHEBI:58210)
- H2O [water]: CHEBI:15377; formula H2O, charge 0; SMILES O
- 2 x H(+) [hydron]: CHEBI:15378; formula H, charge 1; SMILES [H+]
Reaction SMILES (left to right): O=CCCCCCCCCCCCCCCCCCCCCC(=O)[O-].CC1=C(C)C=C2C(=C1)NC1=C(NC(=O)NC1=O)N2C[C@H](O)[C@H](O)[C@H](O)COP(=O)([O-])[O-].O=O>>O=C([O-])CCCCCCCCCCCCCCCCCCCCC(=O)[O-].CC1=C(C)C=C2C(=C1)/N=C1/C(=O)[N-]C(=O)N=C1N2C[C@H](O)[C@H](O)[C@H](O)COP(=O)([O-])[O-].[H]O[H].[H+].[H+]
Status: approved, chemically balanced.
Specific form of: an omega-oxo fatty acid + reduced [NADPH--hemoprotein reductase] + O2 = a dicarboxylate + oxidized [NADPH--hemoprotein reductase] + H2O + 2 H(+) (RHEA:40127)

Enzymes curated in Swiss-Prot (3 proteins, 1 organisms):
- Homo sapiens (Human): CYP4F2, Cytochrome P450 4F2 (P78329; physiological direction left-to-right; experimental; PMID:18182499); CYP4A11, Cytochrome P450 4A11 (Q02928; physiological direction left-to-right; experimental; PMID:18182499); CYP4F3, Cytochrome P450 4F3 (Q08477; physiological direction left-to-right; experimental; PMID:18182499)

Literature: PMID:18182499
